Olfr1469 (MGI:MGI:3031303)
Organism: Mus musculus
Type: Gene Ontology causal activity model

Annotated activities:
- Or5b3 acts causally upstream of or within sensory perception of smell [PMID 14611657]
- Or5b3 acts causally upstream of or within G protein-coupled receptor signaling pathway [PMID 14611657]
- Or5b3 has olfactory receptor activity [PMID 14611657]
Other statements:
- Or5b3 (located in membrane) [PMID 14611657]